Skeletal muscle fiber development enabled by tango2 Drer
GO-CAM causal activity model. Organism: Danio rerio.
Gene products: tango2

Activities:
1. activity of tango2 [PMID 36261532]
   is causally upstream of or within skeletal muscle fiber development [PMID 36261532]

2. activity of tango2 [PMID 36261532]
   is causally upstream of or within brain morphogenesis [PMID 36261532]

3. activity of tango2 [PMID 36261532]
   is causally upstream of or within swimming behavior [PMID 36261532]

4. activity of tango2 [PMID 36261532]
   is causally upstream of or within heart contraction [PMID 36261532]